Organism: Flavobacterium psychrophilum (strain ATCC 49511 / DSM 21280 / CIP 103535 / JIP02/86)

Sub-pathway: L-histidine from 5-phospho-alpha-D-ribose 1-diphosphate
Step 4 of 9: 1-(5-phosphoribosyl)-5-[(5-phosphoribosylamino)methylideneamino] imidazole-4-carboxamide isomerase, gene hisA (FP0955), UniProt A6GY76, EC 5.3.1.16
  1-(5-phospho-beta-D-ribosyl)-5-[(5-phospho-beta-D-ribosylamino)methylideneamino]imidazole-4-carboxamide = 5-[(5-phospho-1-deoxy-D-ribulos-1-ylimino)methylamino]-1-(5-phospho-beta-D-ribosyl)imidazole-4-carboxamide [RHEA:15469]
  Location: Cytoplasm
  Evidence for the pathway: by sequence model
Step 5 of 9: Imidazole glycerol phosphate synthase subunit HisF, gene hisF (FP0954), UniProt A6GY75, EC 4.3.2.10
  5-[(5-phospho-1-deoxy-D-ribulos-1-ylimino)methylamino]-1-(5-phospho-beta-D-ribosyl)imidazole-4-carboxamide + L-glutamine = D-erythro-1-(imidazol-4-yl)glycerol 3-phosphate + 5-amino-1-(5-phospho-beta-D-ribosyl)imidazole-4-carboxamide + L-glutamate + H(+) [RHEA:24793]
  Location: Cytoplasm
  Evidence for the pathway: by sequence model
Step 7 of 9: Histidinol-phosphate aminotransferase, gene hisC (FP0958), UniProt A6GY79, EC 2.6.1.9
  L-histidinol phosphate + 2-oxoglutarate = 3-(imidazol-4-yl)-2-oxopropyl phosphate + L-glutamate [RHEA:23744]
  Cofactors: pyridoxal 5'-phosphate
  Evidence for the pathway: by sequence model

Pathway: L-histidine biosynthesis (amino-acid biosynthesis) in Flavobacterium psychrophilum (strain ATCC 49511 / DSM 21280 / CIP 103535 / JIP02/86).
